One subsystem of OptFlux repository model iMH805_775, a genome-scale metabolic model of Saccharomyces cerevisiae: 53 reactions.

reaction | equation | compartment | EC | gene rule | PMID
aldehyde dehydrogenase (phenylacetaldehyde, NAD) | H2O + Nicotinamide adenine dinucleotide + Phenylacetaldehyde <-> 2 H+ + Nicotinamide adenine dinucleotide - reduced + Phenylacetic acid | cytoplasm | 1.2.1.5 | - | 8801420
amidase | H2O + 2-Phenylacetamide <-> Ammonium + Phenylacetic acid | cytoplasm | 3.5.1.4 | - | 2263500
aldehyde dehydrogenase (phenylacetaldehyde, NAD) | H2O + Nicotinamide adenine dinucleotide + Phenylacetaldehyde <-> 2 H+ + Nicotinamide adenine dinucleotide - reduced + Phenylacetic acid | cytoplasm | 1.2.1.5 | - | 8801420
aldehyde dehydrogenase (indole-3-acetaldehyde, NAD), mitochondrial | H2O + Indole-3-acetaldehyde + Nicotinamide adenine dinucleotide <-> 2 H+ + Indole-3-acetate + Nicotinamide adenine dinucleotide - reduced | mitochondrion | 1.2.1.3 | - | -
aldehyde dehydrogenase (indole-3-acetaldehyde, NADP), mitochondrial | H2O + Indole-3-acetaldehyde + Nicotinamide adenine dinucleotide phosphate <-> 2 H+ + Indole-3-acetate + Nicotinamide adenine dinucleotide phosphate - reduced | mitochondrion | 1.2.1.3 | - | 9675847
aldehyde dehydrogenase (indole-3-acetaldehyde, NADP), mitochondrial | H2O + Indole-3-acetaldehyde + Nicotinamide adenine dinucleotide phosphate <-> 2 H+ + Indole-3-acetate + Nicotinamide adenine dinucleotide phosphate - reduced | mitochondrion | 1.2.1.3 | - | 9675847
amidase | H2O + Indole-3-acetamide <-> Indole-3-acetate + Ammonium | cytoplasm | 3.5.1.4 | - | 2263500
aldehyde dehydrogenase (indole-3-acetaldehyde, NADP) | H2O + Indole-3-acetaldehyde + Nicotinamide adenine dinucleotide phosphate <-> 2 H+ + Indole-3-acetate + Nicotinamide adenine dinucleotide phosphate - reduced | cytoplasm | 1.2.1.3 | - | -
catalase | 2 Hydrogen peroxide <-> 2 H2O + O2 | cytoplasm | 1.11.1.6 | - | 3536508
catalase A, peroxisomal | 2 Hydrogen peroxide <-> 2 H2O + O2 | peroxisome | 1.11.1.6 | - | 9931255
3-deoxy-D-arabino-heptulosonate 7-phosphate synthetase | D-Erythrose 4-phosphate + H2O + Phosphoenolpyruvate <-> 2-Dehydro-3-deoxy-D-arabino-heptonate 7-phosphate + Phosphate | cytoplasm | 2.5.1.54 | - | 2880280
3-dehydroquinate synthase | 2-Dehydro-3-deoxy-D-arabino-heptonate 7-phosphate <-> 3-Dehydroquinate + Phosphate | cytoplasm | 4.2.3.4 | - | 6355828
3-dehydroquinate dehydratase | 3-Dehydroquinate <-> 3-Dehydroshikimate + H2O | cytoplasm | 4.2.3.4 | - | -
shikimate dehydrogenase | 3-Dehydroshikimate + H+ + Nicotinamide adenine dinucleotide phosphate - reduced <-> Nicotinamide adenine dinucleotide phosphate + Shikimate | cytoplasm | 4.2.3.4 | - | 6355828
shikimate kinase | ATP + Shikimate <-> ADP + H+ + Shikimate 5-phosphate | cytoplasm | 4.2.3.4 | - | 6355828
3-phosphoshikimate 1-carboxyvinyltransferase | Phosphoenolpyruvate + Shikimate 5-phosphate <-> 5-O-(1-Carboxyvinyl)-3-phosphoshikimate + Phosphate | cytoplasm | 4.2.3.4 | - | 6355828
chorismate synthase | 5-O-(1-Carboxyvinyl)-3-phosphoshikimate <-> chorismate + Phosphate | cytoplasm | 4.2.3.5 | - | 8971708
chorismate mutase | chorismate <-> Prephenate | cytoplasm | 5.4.99.5 | - | 3027508
prephenate dehydrogenase | Nicotinamide adenine dinucleotide + Prephenate <-> 3-(4-Hydroxyphenyl)pyruvate + CO2 + Nicotinamide adenine dinucleotide - reduced | cytoplasm | - | - | -
4-Hydroxyphenylpyruvate:oxygen oxidoreductase | 3-(4-Hydroxyphenyl)pyruvate + O2 <-> CO2 + Homogentisate | cytoplasm | - | - | -
Homogentisate:oxygen 1,2-oxidoreductase (decyclizing) | Homogentisate + O2 <-> 4-Maleylacetoacetate + H+ | cytoplasm | - | - | -
maleylacetoacetate isomerase | 4-Maleylacetoacetate <-> 4-Fumarylacetoacetate | cytoplasm | - | - | -
fumarylacetoacetase | 4-Fumarylacetoacetate + H2O <-> Acetoacetate + Fumarate + H+ | cytoplasm | - | - | -
prephenate dehydrogenase (NADP) | Nicotinamide adenine dinucleotide phosphate + Prephenate <-> 3-(4-Hydroxyphenyl)pyruvate + CO2 + Nicotinamide adenine dinucleotide phosphate - reduced | cytoplasm | 1.3.1.13 | - | 2697638
tyrosine transaminase | 3-(4-Hydroxyphenyl)pyruvate + L-Glutamate <-> 2-Oxoglutarate + L-Tyrosine | cytoplasm | - | - | 9491083
phenylalanine transaminase | 2-Oxoglutarate + L-Phenylalanine <-> L-Glutamate + Phenylpyruvate | cytoplasm | - | - | 9491083
tryptophan transaminase | 2-Oxoglutarate + L-Tryptophan <-> L-Glutamate + Indolepyruvate | cytoplasm | - | - | 9491083
phenylalanine transaminase | 2-Oxoglutarate + L-Phenylalanine <-> L-Glutamate + Phenylpyruvate | cytoplasm | - | - | 9491083
tryptophan transaminase | 2-Oxoglutarate + L-Tryptophan <-> L-Glutamate + Indolepyruvate | cytoplasm | - | - | 9491083
tyrosine transaminase | 3-(4-Hydroxyphenyl)pyruvate + L-Glutamate <-> 2-Oxoglutarate + L-Tyrosine | cytoplasm | - | - | 9491083
L-tyrosine N-formyltransferase | 10-Formyltetrahydrofolate + L-Tyrosine <-> N-Formyl-L-tyrosine + H+ + 5,6,7,8-Tetrahydrofolate | cytoplasm | - | - | 8706696
N-formyltyrosine oxidase | 2 N-Formyl-L-tyrosine + H+ + Nicotinamide adenine dinucleotide phosphate - reduced <-> N,N-bisformyl-dityrosine + Nicotinamide adenine dinucleotide phosphate | cytoplasm | 1.6.2.4 | - | 8706696
Indole-3-pyruvate decarboxylase | H+ + Indolepyruvate <-> CO2 + Indole-3-acetaldehyde | cytoplasm | 4.1.1.1 | - | 12902239
Indole-3-pyruvate decarboxylase | H+ + Indolepyruvate <-> CO2 + Indole-3-acetaldehyde | cytoplasm | 4.1.1.1 | - | 12902239
Indole-3-pyruvate decarboxylase | H+ + Indolepyruvate <-> CO2 + Indole-3-acetaldehyde | cytoplasm | 4.1.1.1 | - | 12902239
Indole-3-pyruvate decarboxylase | H+ + Indolepyruvate <-> CO2 + Indole-3-acetaldehyde | cytoplasm | - | - | 12902239
prephenate dehydratase | H+ + Prephenate <-> CO2 + H2O + Phenylpyruvate | cytoplasm | 4.2.1.51 | - | 7502583
3-deoxy-D-arabino-heptulosonate 7-phosphate synthetase | D-Erythrose 4-phosphate + H2O + Phosphoenolpyruvate <-> 2-Dehydro-3-deoxy-D-arabino-heptonate 7-phosphate + Phosphate | cytoplasm | 2.5.1.54 | - | 2880280
2-deoxy-D-arabino-heptulosonate 7-phosphate synthetase, mitochondrial | D-Erythrose 4-phosphate + H2O + Phosphoenolpyruvate <-> 2-Dehydro-3-deoxy-D-arabino-heptonate 7-phosphate + Phosphate | mitochondrion | 2.5.1.54 | - | -
diamine transaminase | Acetyl-CoA + Spermine <-> N1-Acetylspermine + Coenzyme A + H+ | cytoplasm | - | - | -
Spermidine acetyltransferase | Acetyl-CoA + Spermidine <-> N1-Acetylspermidine + Coenzyme A + H+ | cytoplasm | - | - | -
tyrosine transaminase (mitochondrial) | 3-(4-Hydroxyphenyl)pyruvate + L-Glutamate <-> 2-Oxoglutarate + L-Tyrosine | mitochondrion | 2.6.1.1 | - | -
tyrosine transaminase (peroxisomal) | 3-(4-Hydroxyphenyl)pyruvate + L-Glutamate <-> 2-Oxoglutarate + L-Tyrosine | peroxisome | 2.6.1.1 | - | -
3-hydroxyanthranilate 3,4-dioxygenase | 3-Hydroxyanthranilate + O2 <-> 2-Amino-3-carboxymuconate semialdehyde + H+ | cytoplasm | 1.13.11.6 | - | 9539135
anthranilate phosphoribosyltransferase | Anthranilate + 5-Phospho-alpha-D-ribose 1-diphosphate <-> Diphosphate + N-(5-Phospho-D-ribosyl)anthranilate | cytoplasm | 2.4.2.18 | - | -
phosphoribosylanthranilate isomerase | N-(5-Phospho-D-ribosyl)anthranilate <-> 1-(2-Carboxyphenylamino)-1-deoxy-D-ribulose 5-phosphate | cytoplasm | 5.3.1.24 | - | 348687
indole-3-glycerol-phosphate synthase | 1-(2-Carboxyphenylamino)-1-deoxy-D-ribulose 5-phosphate + H+ <-> C'-(3-Indolyl)-glycerol 3-phosphate + CO2 + H2O | cytoplasm | 4.1.3.27 | - | 6323449
tryptophan synthase (indoleglycerol phosphate) | C'-(3-Indolyl)-glycerol 3-phosphate + L-Serine <-> Glyceraldehyde 3-phosphate + H2O + L-Tryptophan | cytoplasm | 4.2.1.20 | - | 6342605
L-Tryptophan:oxygen 2,3-oxidoreductase (decyclizing) | O2 + L-Tryptophan <-> L-Formylkynurenine | cytoplasm | - | - | 12062417
N-Formyl-L-kynurenine amidohydrolase | L-Formylkynurenine + H2O <-> L-Kynurenine + Formate + H+ | cytoplasm | - | - | 12062417
kynureninase | L-Kynurenine + H2O <-> L-Alanine + Anthranilate + H+ | cytoplasm | 3.7.1.3 | - | 12062417
3-Hydroxy-L-kynurenine hydrolase | H2O + 3-Hydroxy-L-kynurenine <-> 3-Hydroxyanthranilate + L-Alanine | cytoplasm | 3.7.1.3 | - | -
kynurenine 3-monooxygenase | L-Kynurenine + H+ + Nicotinamide adenine dinucleotide phosphate - reduced + O2 <-> H2O + 3-Hydroxy-L-kynurenine + Nicotinamide adenine dinucleotide phosphate | cytoplasm | 1.14.13.9 | - | 12062417

Subsystem: Tyrosine, Tryptophan, and Phenylalanine Metabolism